Organism: Syntrophobacter fumaroxidans (strain DSM 10017 / MPOB)

Sub-pathway: biotin from 7,8-diaminononanoate
Step 2 of 2: Biotin synthase, gene bioB (Sfum_1825), UniProt A0LJA8, EC 2.8.1.6
  (4R,5S)-dethiobiotin + (sulfur carrier)-SH + 2 reduced [2Fe-2S]-[ferredoxin] + 2 S-adenosyl-L-methionine = (sulfur carrier)-H + biotin + 2 5'-deoxyadenosine + 2 L-methionine + 2 oxidized [2Fe-2S]-[ferredoxin] [RHEA:22060]
  Cofactors: [4Fe-4S] cluster, [2Fe-2S] cluster
  Evidence for the pathway: by sequence model

Pathway: biotin biosynthesis (cofactor biosynthesis) in Syntrophobacter fumaroxidans (strain DSM 10017 / MPOB).
